Reaction catalysed:
- L-cysteine + L-glutamate + ATP = gamma-L-glutamyl-L-cysteine + ADP + phosphate + H(+)
Rhea reactions: L-cysteine + L-glutamate + ATP = gamma-L-glutamyl-L-cysteine + ADP + phosphate + H(+) (RHEA:13285)
Cofactors recorded on its proteins: Mg(2+) (14), Mn(2+) (14)
Pathways recorded on its proteins:
- Sulfur metabolism; glutathione biosynthesis; glutathione from L-cysteine and L-glutamate (154)
- Amino-acid biosynthesis; ergothioneine biosynthesis (3)

Swiss-Prot proteins (337 in 251 organisms):
- Acidovorax ebreus (strain TPSY) (Diaphorobacter sp. (strain TPSY)): Dtpsy_0346 (B9MBR0)
- Acidovorax sp. (strain JS42): Ajs_0357 (A1W2Y5)
- Alcanivorax borkumensis (strain ATCC 700651 / DSM 11573 / NCIMB 13689 / SK2): gshA (Q0VSY7)
- Aliivibrio fischeri (strain ATCC 700601 / ES114) (Vibrio fischeri): gshA (Q5E7F8)
- Aliivibrio fischeri (strain MJ11) (Vibrio fischeri): gshA (B5FAD9)
- Aliivibrio salmonicida (strain LFI1238) (Vibrio salmonicida (strain LFI1238)): gshA (B6EGB3)
- Arabidopsis thaliana (Mouse-ear cress): GSH1 (P46309)
- Arthrobacter sp. (strain FB24): Arth_2891 (A0JZ00), Arth_3862 (A0K1R7)
- Azoarcus olearius: azo2276 (A1K7T8)
- Azorhizobium caulinodans (strain ATCC 43989 / DSM 5975 / JCM 20966 / LMG 6465 / NBRC 14845 / NCIMB 13405 / ORS 571): AZC_2303 (A8I5N7)
- Azotobacter vinelandii (strain DJ / ATCC BAA-1303): gshA (C1DJH1)
- Baumannia cicadellinicola subsp. Homalodisca coagulata: gshA (Q1LTQ6)
- Bdellovibrio bacteriovorus (strain ATCC 15356 / DSM 50701 / NCIMB 9529 / HD100): Bd2263 (Q6MKW4)
- Bordetella avium (strain 197N): BAV0234 (Q2L0C4)
- Bordetella bronchiseptica (strain ATCC BAA-588 / NCTC 13252 / RB50) (Alcaligenes bronchisepticus): BB0289 (Q7WQP1), gshA (Q7WES2)
- Bordetella parapertussis (strain 12822 / ATCC BAA-587 / NCTC 13253): BPP0286 (Q7W1R5), gshA (Q7W3F2)
- Bordetella pertussis (strain Tohama I / ATCC BAA-589 / NCTC 13251): BP0598 (Q7VS51)
- Bordetella petrii (strain ATCC BAA-461 / DSM 12804 / CCUG 43448 / CIP 107267 / Se-1111R): Bpet4705 (A9IFL0), gshA (A9HYE0)
- Bradyrhizobium diazoefficiens (strain JCM 10833 / BCRC 13528 / IAM 13628 / NBRC 14792 / USDA 110): bll3764 (Q89NS0)
- Bradyrhizobium sp. (strain BTAi1 / ATCC BAA-1182): BBta_7205 (A5ESE1)
- Bradyrhizobium sp. (strain ORS 278): BRADO0861 (A4YLK4)
- Brassica juncea (Indian mustard) (Sinapis juncea): GSH1 (O23736)
- Buchnera aphidicola subsp. Acyrthosiphon pisum (strain 5A): gshA (B8D9I8)
- Buchnera aphidicola subsp. Acyrthosiphon pisum (strain APS) (Acyrthosiphon pisum symbiotic bacterium): gshA (P57485)
- Buchnera aphidicola subsp. Acyrthosiphon pisum (strain Tuc7): gshA (B8D7U0)
- Buchnera aphidicola subsp. Baizongia pistaciae (strain Bp): gshA (Q89AD8)
- Buchnera aphidicola subsp. Schizaphis graminum (strain Sg): gshA (P58994)
- Burkholderia ambifaria (strain ATCC BAA-244 / DSM 16087 / CCUG 44356 / LMG 19182 / AMMD) (Burkholderia cepacia (strain AMMD)): Bamb_0059 (Q0BJQ3)
- Burkholderia ambifaria (strain MC40-6): BamMC406_0068 (B1YQ56)
- Burkholderia cenocepacia (strain ATCC BAA-245 / DSM 16553 / LMG 16656 / NCTC 13227 / J2315 / CF5610) (Burkholderia cepacia (strain J2315)): BceJ2315_00010 (B4E558)
- Burkholderia cenocepacia (strain HI2424): Bcen2424_0069 (A0K2U6)
- Burkholderia lata (strain ATCC 17760 / DSM 23089 / LMG 22485 / NCIMB 9086 / R18194 / 383): Bcep18194_A3250 (Q39L14)
- Burkholderia mallei (strain ATCC 23344): BMA2917 (Q62FV3)
- Burkholderia mallei (strain NCTC 10229): BMA10229_A1626 (A2S6N7)
- Burkholderia mallei (strain NCTC 10247): BMA10247_2975 (A3MQF9)
- Burkholderia mallei (strain SAVP1): BMASAVP1_A3394 (A1V8X0)
- Burkholderia multivorans (strain ATCC 17616 / 249): Bmul_0069 (A9AJC7)
- Burkholderia orbicola (strain AU 1054): Bcen_0001 (Q1BZN8)
- Burkholderia orbicola (strain MC0-3): Bcenmc03_0087 (B1K1H9)
- Burkholderia pseudomallei (strain 1106a): BURPS1106A_0001 (A3NPL5)
- Burkholderia pseudomallei (strain 1710b): BURPS1710b_0214 (Q3JXS3)
- Burkholderia pseudomallei (strain 668): BURPS668_0001 (A3N3Y5)
- Burkholderia pseudomallei (strain K96243): BPSL0001 (Q63Z36)
- Burkholderia thailandensis (strain ATCC 700388 / DSM 13276 / CCUG 48851 / CIP 106301 / E264): BTH_I0001 (Q2T2K3)
- Burkholderia vietnamiensis (strain G4 / LMG 22486) (Burkholderia cepacia (strain R1808)): Bcep1808_0078 (A4J9Z8)
- Caenorhabditis elegans: gcs-1 (Q20117)
- Candida albicans (Yeast): GCS1 (Q9HF78)
- Chloroflexus aggregans (strain MD-66 / DSM 9485): Cagg_0203 (B8GCV1)
- Chloroflexus aurantiacus (strain ATCC 29364 / DSM 637 / Y-400-fl): Chy400_3862 (B9LEN6)
- Chloroflexus aurantiacus (strain ATCC 29366 / DSM 635 / J-10-fl): Caur_3581 (A9WAH5)
- Chromobacterium violaceum (strain ATCC 12472 / DSM 30191 / JCM 1249 / CCUG 213 / NBRC 12614 / NCIMB 9131 / NCTC 9757 / MK): CV_2904 (Q7NTZ9)
- Citrobacter koseri (strain ATCC BAA-895 / CDC 4225-83 / SGSC4696): CKO_02585 (A8AJN1), gshA (A8ANP6)
- Clavibacter michiganensis subsp. michiganensis (strain NCPPB 382): CMM_1366 (A5CQQ7)
- Clavibacter sepedonicus (Clavibacter michiganensis subsp. sepedonicus): CMS0754 (B0REM7)
- Clostridium acetobutylicum (strain ATCC 824 / DSM 792 / JCM 1419 / IAM 19013 / LMG 5710 / NBRC 13948 / NRRL B-527 / VKM B-1787 / 2291 / W): gshA (Q97IV1)
- Clostridium perfringens (strain 13 / Type A): gshAB (Q8XK30)
- Corynebacterium diphtheriae (strain ATCC 700971 / NCTC 13129 / Biotype gravis): DIP2042 (Q6NF59)
- Corynebacterium efficiens (strain DSM 44549 / YS-314 / AJ 12310 / JCM 11189 / NBRC 100395): CE2574 (Q8FMD3), CE2886 (Q8FT06)
- Corynebacterium glutamicum (strain ATCC 13032 / DSM 20300 / JCM 1318 / BCRC 11384 / CCUG 27702 / LMG 3730 / NBRC 12168 / NCIMB 10025 / NRRL B-2784 / 534): Cgl2736 (Q8NM44)
- Corynebacterium glutamicum (strain R): cgR_2639 (A4QHD8)
- Corynebacterium jeikeium (strain K411): jk0264 (Q4JXP1)
- Corynebacterium urealyticum (strain ATCC 43042 / DSM 7109): cu1720 (B1VHM9)
- Cronobacter sakazakii (strain ATCC BAA-894) (Enterobacter sakazakii): ESA_02733 (A7MNP0), gshA (A7MJ27)
- Cupriavidus metallidurans (strain ATCC 43123 / DSM 2839 / NBRC 102507 / CH34) (Ralstonia metallidurans): Rmet_3485 (Q1LHL9)
- Cupriavidus necator (strain ATCC 17699 / DSM 428 / KCTC 22496 / NCIMB 10442 / H16 / Stanier 337) (Ralstonia eutropha): H16_A3627 (Q0K5N7)
- Cupriavidus pinatubonensis (strain JMP 134 / LMG 1197) (Cupriavidus necator (strain JMP 134)): Reut_A3336 (Q46VZ0)
- Cupriavidus taiwanensis (strain DSM 17343 / BCRC 17206 / CCUG 44338 / CIP 107171 / LMG 19424 / R1) (Ralstonia taiwanensis (strain LMG 19424)): RALTA_A3082 (B3R7K5)
- Dechloromonas aromatica (strain RCB): Daro_2114 (Q47E74)
- Desulfotalea psychrophila (strain LSv54 / DSM 12343): gshAB (Q6ANW2)
- Dictyostelium discoideum (Social amoeba): gcsA (Q54PC2)
- Dinoroseobacter shibae (strain DSM 16493 / NCIMB 14021 / DFL 12): Dshi_1749 (A8LME6)
- Drosophila melanogaster (Fruit fly): Gclc (Q9W3K5)
- Ectopseudomonas mendocina (strain ymp) (Pseudomonas mendocina): Pmen_2301 (A4XUP3), gshA (A4XP63)
- Edwardsiella ictaluri (strain 93-146): gshA (C5BGG7)
- Enterobacter sp. (strain 638): Ent638_1085 (A4W7T6), gshA (A4WDQ2)
- Enterococcus faecalis (strain ATCC 700802 / V583): gshAB (Q82ZG8)
- Erwinia tasmaniensis (strain DSM 17950 / CFBP 7177 / CIP 109463 / NCPPB 4357 / Et1/99): gshA (B2VHD0)
- Escherichia coli (strain 55989 / EAEC): ybdK (B7L8G3), gshA (B7LEA4)
- Escherichia coli (strain ATCC 8739 / DSM 1576 / NBRC 3972 / NCIMB 8545 / WDCM 00012 / Crooks): ybdK (B1IYM7), gshA (B1IUY6)
- Escherichia coli (strain K12 / DH10B): gshA (B1XCM1)
- Escherichia coli (strain K12 / MC4100 / BW2952): ybdK (C4ZV25), gshA (C4ZYT8)
- Escherichia coli (strain K12): ybdK (P77213), gshA (P0A6W9)
- Escherichia coli (strain SE11): ybdK (B6I0N0), gshA (B6I679)
- Escherichia coli (strain SMS-3-5 / SECEC): ybdK (B1LKH2), gshA (B1LPG3)
- Escherichia coli (strain UTI89 / UPEC): ybdK (Q1REY3), gshA (Q1R808)
- Escherichia coli O127:H6 (strain E2348/69 / EPEC): ybdK (B7UKM3), gshA (B7UHB1)
- Escherichia coli O139:H28 (strain E24377A / ETEC): ybdK (A7ZIW5), gshA (A7ZQC1)
- Escherichia coli O157:H7: ybdK (Q8XBX1), gshA (Q8X900)
- Escherichia coli O157:H7 (strain EC4115 / EHEC): ybdK (B5YPS4), gshA (B5Z2A3)
- Escherichia coli O17:K52:H18 (strain UMN026 / ExPEC): ybdK (B7N9I5), gshA (B7N6S3)
- Escherichia coli O1:K1 / APEC: ybdK (A1A8L2)
- Escherichia coli O45:K1 (strain S88 / ExPEC): ybdK (B7MEZ2), gshA (B7MKG2)
- Escherichia coli O6:H1 (strain CFT073 / ATCC 700928 / UPEC): ybdK (Q8FK30), gshA (P0A6X0)
- Escherichia coli O6:K15:H31 (strain 536 / UPEC): ybdK (Q0TK91), gshA (Q0TEI7)
- Escherichia coli O7:K1 (strain IAI39 / ExPEC): ybdK (B7NLU0), gshA (B7NSH3)
- Escherichia coli O8 (strain IAI1): ybdK (B7M4R1), gshA (B7M9D0)
- Escherichia coli O81 (strain ED1a): ybdK (B7MRL6), gshA (B7MYJ3)
- Escherichia coli O9:H4 (strain HS): ybdK (A7ZXK4), gshA (A8A3H0)
- Escherichia fergusonii (strain ATCC 35469 / DSM 13698 / CCUG 18766 / IAM 14443 / JCM 21226 / LMG 7866 / NBRC 102419 / NCTC 12128 / CDC 0568-73): ybdK (B7LLN2), gshA (B7LVZ1)
- Frankia alni (strain DSM 45986 / CECT 9034 / ACN14a): FRAAL1203 (Q0RRF4), FRAAL3294 (Q0RKL9), FRAAL4489 (Q0RHA0)
- Frankia casuarinae (strain DSM 45818 / CECT 9043 / HFP020203 / CcI3): Francci3_0693 (Q2JF65), Francci3_2911 (Q2J8X3)
- Gloeobacter violaceus (strain ATCC 29082 / PCC 7421): gll2294 (Q7NI89)
- Hahella chejuensis (strain KCTC 2396): gshA (Q2S8F7)
- Haloarcula marismortui (strain ATCC 43049 / DSM 3752 / JCM 8966 / VKM B-1809) (Halobacterium marismortui): gshA (Q5V3Q5)
- Halobacterium salinarum (strain ATCC 29341 / DSM 671 / R1): gshA (B0R5I4)
- Halobacterium salinarum (strain ATCC 700922 / JCM 11081 / NRC-1) (Halobacterium halobium): gshA (Q9HPZ9)
- Haloferax volcanii (strain ATCC 29605 / DSM 3757 / JCM 8879 / NBRC 14742 / NCIMB 2012 / VKM B-1768 / DS2) (Halobacterium volcanii): gshA (D4GZN2)
- Haloquadratum walsbyi (strain DSM 16790 / HBSQ001): gshA (Q18H65)
- Halorubrum lacusprofundi (strain ATCC 49239 / DSM 5036 / JCM 8891 / ACAM 34): gshA (B9LMG2)
- Herminiimonas arsenicoxydans: HEAR2518 (A4G807)
- Herpetosiphon aurantiacus (strain ATCC 23779 / DSM 785 / 114-95): Haur_4831 (A9B2Z8)
- Homo sapiens (Human): GCLC (P48506)
- Jannaschia sp. (strain CCS1): Jann_1911 (Q28R34)
- Janthinobacterium sp. (strain Marseille) (Minibacterium massiliensis): mma_2607 (A6T1A0), gshA (A6SX59)
- Klebsiella pneumoniae subsp. pneumoniae (strain ATCC 700721 / MGH 78578): KPN78578_05520 (A6T5Z2), gshA (A6TCV4)
- Klebsiella variicola (strain 342) (Klebsiella pneumoniae): KPK_4022 (B5Y035), gshA (B5XVC3)
- Lactiplantibacillus plantarum (strain ATCC BAA-793 / NCIMB 8826 / WCFS1) (Lactobacillus plantarum): gshAB (Q88UW5)
- Laribacter hongkongensis (strain HLHK9): LHK_00706 (C1DD64)
- Legionella pneumophila (strain Corby): LPC_0414 (A5IAK4), LPC_2680 (A5IGU3)
- Legionella pneumophila (strain Lens): lpl0652 (Q5WYT4), lpl2647 (Q5WT78)
- Legionella pneumophila (strain Paris): lpp0668 (Q5X7D7), lpp2776 (Q5X1G7)
- Legionella pneumophila subsp. pneumophila (strain Philadelphia 1 / ATCC 33152 / DSM 7513): lpg2719 (Q5ZS01)
- Leifsonia xyli subsp. xyli (strain CTCB07): Lxx14910 (Q6AE97)
- Leptospira interrogans serogroup Icterohaemorrhagiae serovar Lai (strain 56601): gshA (Q8F4D5)
- Leptospira interrogans serogroup Icterohaemorrhagiae serovar copenhageni (strain Fiocruz L1-130): gshA (Q72RD4)
- Leptothrix cholodnii (strain ATCC 51168 / LMG 8142 / SP-6) (Leptothrix discophora (strain SP-6)): Lcho_3225 (B1Y1M1)
- Listeria innocua serovar 6a (strain ATCC BAA-680 / CLIP 11262): gshAB (Q926X7)
- Listeria monocytogenes serotype 4b (strain F2365): gshAB (Q71VZ1)
- Listeria monocytogenes serovar 1/2a (strain ATCC BAA-679 / EGD-e): gshAB (Q8Y3R3)
- Listeria welshimeri serovar 6b (strain ATCC 35897 / DSM 20650 / CCUG 15529 / CIP 8149 / NCTC 11857 / SLCC 5334 / V8): gshAB (A0AMA3)
- Mannheimia succiniciproducens (strain KCTC 0769BP / MBEL55E): gshAB (Q65RX0)
- Medicago truncatula (Barrel medic) (Medicago tribuloides): GSH1 (Q9ZNX6)
- Methylibium petroleiphilum (strain ATCC BAA-1232 / LMG 22953 / PM1): Mpe_A3163 (A2SKM7)
- Micrococcus luteus (strain ATCC 4698 / DSM 20030 / JCM 1464 / CCM 169 / CCUG 5858 / IAM 1056 / NBRC 3333 / NCIMB 9278 / NCTC 2665 / VKM Ac-2230) (Micrococcus lysodeikticus): Mlut_16620 (C5CC09)
- Mus musculus (Mouse): Gclc (P97494)
- Mycobacterium avium (strain 104): MAV_4721 (A0QLR0)
- Mycobacterium bovis (strain ATCC BAA-935 / AF2122/97): BQ2027_MB0441 (P64694)
- Mycobacterium bovis (strain BCG / Pasteur 1173P2): BCG_0472 (A1KFQ5)
- Mycobacterium bovis (strain BCG / Tokyo 172 / ATCC 35737 / TMC 1019): JTY_0442 (C1AKA9)
- Mycobacterium sp. (strain JLS): Mjls_0563 (A3PTZ8), Mjls_4754 (A3Q5U2)
- Mycobacterium sp. (strain KMS): Mkms_0585 (A1UAE3), Mkms_4460 (A1ULE3)
- Mycobacterium sp. (strain MCS): Mmcs_0573 (Q1BEJ0)
- Mycobacterium tuberculosis (strain ATCC 25177 / H37Ra): MRA_0438 (A5TZF9)
- Mycobacterium tuberculosis (strain ATCC 25618 / H37Rv): egtA (P9WPK7), Rv0433 (P9WPK9)
- Mycobacterium tuberculosis (strain CDC 1551 / Oshkosh): egtA (P9WPK6), MT0448 (P9WPK8)
- Mycobacterium ulcerans (strain Agy99): MUL_1380 (A0PNK6)
- Mycolicibacterium paratuberculosis (strain ATCC BAA-968 / K-10) (Mycobacterium paratuberculosis): MAP_3922 (Q73T00)
- Mycolicibacterium smegmatis (strain ATCC 700084 / mc(2)155) (Mycobacterium smegmatis): egtA (A0R5N1), MSMEG_0836 (A0QQQ2), MSMEG_3326 (A0QXJ6), MSMEG_5590 (A0R3T8)
- Mycolicibacterium vanbaalenii (strain DSM 7251 / JCM 13017 / BCRC 16820 / KCTC 9966 / NRRL B-24157 / PYR-1) (Mycobacterium vanbaalenii): Mvan_0736 (A1T324), Mvan_4929 (A1TEV2)
- Natronomonas pharaonis (strain ATCC 35678 / DSM 2160 / CIP 103997 / JCM 8858 / NBRC 14720 / NCIMB 2260 / Gabara) (Halobacterium pharaonis): gshA (Q3IQ21)
- Neurospora crassa (strain ATCC 24698 / 74-OR23-1A / CBS 708.71 / DSM 1257 / FGSC 987): gcs-1 (Q8X0X0)
- Nicotiana tabacum (Common tobacco): GSH1 (Q1W2L8)
- Nitrosospira multiformis (strain ATCC 25196 / NCIMB 11849 / C 71): Nmul_A1548 (Q2Y8S0)
- Nocardia farcinica (strain IFM 10152): NFA_27300 (Q5YW64), NFA_52970 (Q5YNU2)
- Nocardioides sp. (strain ATCC BAA-499 / JS614): Noca_2970 (A1SKY7), Noca_3311 (A1SLX8), Noca_3702 (A1SN17)
- Onchocerca volvulus: gcs-1 (Q9NFN6)
- Oryza sativa subsp. indica (Rice): GSH1-1 (Q8GU95), GSH1-2 (A2YL07)
- Oryza sativa subsp. japonica (Rice): GSH1-1 (Q688Q9), GSH1-2 (Q6Z3A3)
- Paenarthrobacter aurescens (strain TC1): AAur_0300 (A1R1K8), AAur_2882 (A1R8M8), AAur_3665 (A1RAU1)
- Paraburkholderia phytofirmans (strain DSM 17436 / LMG 22146 / PsJN) (Burkholderia phytofirmans): Bphyt_3930 (B2T7N6)
- Paraburkholderia xenovorans (strain LB400): Bxeno_A4387 (Q13SL4)
- Paracidovorax citrulli (strain AAC00-1) (Acidovorax citrulli): Aave_0434 (A1TJA3)
- Paracoccus denitrificans (strain Pd 1222): Pden_1633 (A1B2I7)
- Pasteurella multocida (strain Pm70): gshAB (Q9CM00)
- Pectobacterium atrosepticum (strain SCRI 1043 / ATCC BAA-672) (Erwinia carotovora subsp. atroseptica): gshA (Q6D1T4)
- Pectobacterium carotovorum subsp. carotovorum (strain PC1): gshA (C6DCQ5)
- Photobacterium profundum (strain SS9): gshA (Q6LMV1)
- Photorhabdus laumondii subsp. laumondii (strain DSM 15139 / CIP 105565 / TT01) (Photorhabdus luminescens subsp. laumondii): gshA (Q7N7A4)
- Polaromonas naphthalenivorans (strain CJ2): Pnap_3664 (A1VTI2)
- Polaromonas sp. (strain JS666 / ATCC BAA-500): Bpro_4470 (Q123D5)
- Proteus mirabilis (strain HI4320): gshA (B4EUV9)
- Pseudoalteromonas translucida (strain TAC 125): gshA (Q3IEB7)
- Pseudomonas aeruginosa (strain ATCC 15692 / DSM 22644 / CIP 104116 / JCM 14847 / LMG 12228 / 1C / PRS 101 / PAO1): PA2181 (Q9I1T4), gshA (Q9HTY6)
- Pseudomonas aeruginosa (strain LESB58): PLES_31441 (B7V9S6), gshA (B7V3V0)
- Pseudomonas aeruginosa (strain UCBPP-PA14): PA14_36370 (Q02LX5), gshA (Q02EG1)
- Pseudomonas entomophila (strain DSM 28517 / CCUG 61470 / CECT 7985 / L48): PSEEN3084 (Q1I926), gshA (Q1IGL1)
- Pseudomonas fluorescens (strain ATCC BAA-477 / NRRL B-23932 / Pf-5): PFL_4726 (Q4K7H5), gshA (Q4KK14)
- Pseudomonas fluorescens (strain Pf0-1): gshA (Q3KJQ5)
- Pseudomonas paraeruginosa (strain DSM 24068 / PA7) (Pseudomonas aeruginosa (strain PA7)): PSPA7_3119 (A6V5Z4), gshA (A6VDX9)
- Pseudomonas putida (strain ATCC 47054 / DSM 6125 / CFBP 8728 / NCIMB 11950 / KT2440): PP_3253 (Q88HV0), gshA (Q88R90)
- Pseudomonas putida (strain W619): gshA (B1JET4)
- Pseudomonas savastanoi pv. phaseolicola (strain 1448A / Race 6) (Pseudomonas syringae pv. phaseolicola (strain 1448A / Race 6)): gshA (Q48PX1)
- Pseudomonas syringae pv. syringae: gshA (P61379)
- Pseudomonas syringae pv. syringae (strain B728a): gshA (Q4ZZU4)
- Pseudomonas syringae pv. tomato (strain ATCC BAA-871 / DC3000): gshA (Q88AR1)
- Ralstonia nicotianae (strain ATCC BAA-1114 / GMI1000) (Ralstonia solanacearum): RSc3298 (Q8XU95)
- Ralstonia pickettii (strain 12J): Rpic_3493 (B2UG86)
- Rattus norvegicus (Rat): Gclc (P19468)
- Rhodococcus jostii (strain RHA1): RHA1_ro01287 (Q0SH75), RHA1_ro02172 (Q0SEQ7), RHA1_ro04240 (Q0S8V5), RHA1_ro08378 (Q0RZ64)
- Rhodopirellula baltica (strain DSM 10527 / NCIMB 13988 / SH1): RB4485 (Q7USI0)
- Rhodospirillum rubrum (strain ATCC 11170 / ATH 1.1.1 / DSM 467 / LMG 4362 / NCIMB 8255 / S1): Rru_A2462 (Q2RRI3)
- Roseiflexus castenholzii (strain DSM 13941 / HLO8): Rcas_1802 (A7NK74)
- Roseiflexus sp. (strain RS-1): RoseRS_2615 (A5UWI8)
- Rubrobacter xylanophilus (strain DSM 9941 / JCM 11954 / NBRC 16129 / PRD-1): Rxyl_0030 (Q1B017), Rxyl_1127 (Q1AWY5), Rxyl_1350 (Q1AWB5)
- Ruegeria pomeroyi (strain ATCC 700808 / DSM 15171 / DSS-3) (Silicibacter pomeroyi): SPO2209 (Q5LRC0)
- Saccharomyces cerevisiae (strain ATCC 204508 / S288c) (Baker's yeast): GSH1 (P32477)
- Saccharophagus degradans (strain 2-40 / ATCC 43961 / DSM 17024): gshA (Q21EP1)
- Saccharopolyspora erythraea (strain ATCC 11635 / DSM 40517 / JCM 4748 / NBRC 13426 / NCIMB 8594 / NRRL 2338): SACE_2909 (A4FDR2), SACE_4171 (A4FHB5)
- Salinispora arenicola (strain CNS-205): Sare_2729 (A8M5J6)
- Salinispora tropica (strain ATCC BAA-916 / DSM 44818 / JCM 13857 / NBRC 105044 / CNB-440): Strop_2542 (A4X7Y6)
- Salmonella agona (strain SL483): ybdK (B5EYH4), gshA (B5F346)
- Salmonella arizonae (strain ATCC BAA-731 / CDC346-86 / RSK2980): ybdK (A9ML47), gshA (A9MFZ5)
- Salmonella choleraesuis (strain SC-B67): ybdK (Q57RZ1), gshA (Q57KV3)
- Salmonella dublin (strain CT_02021853): ybdK (B5FMI4), gshA (B5FSX4)
- Salmonella enteritidis PT4 (strain P125109): ybdK (B5QUY5), gshA (B5QV72)
- Salmonella gallinarum (strain 287/91 / NCTC 13346): ybdK (B5R705), gshA (B5RDE8)
- Salmonella heidelberg (strain SL476): ybdK (B4TAD4), gshA (B4TF06)
- Salmonella newport (strain SL254): ybdK (B4SXT5), gshA (B4T394)
- Salmonella paratyphi A (strain AKU_12601): ybdK (B5BCW8), gshA (B5BEN1)
- Salmonella paratyphi A (strain ATCC 9150 / SARB42): ybdK (Q5PMF1), gshA (Q5PF10)
- Salmonella paratyphi B (strain ATCC BAA-1250 / SPB7): ybdK (A9MVD3), gshA (A9N0B5)
- Salmonella paratyphi C (strain RKS4594): ybdK (C0PVN0), gshA (C0PWL7)
- Salmonella schwarzengrund (strain CVM19633): ybdK (B4TP54), gshA (B4TT00)
- Salmonella typhi: ybdK (Q8Z8M0), gshA (Q8Z4D6)
- Salmonella typhimurium (strain LT2 / SGSC1412 / ATCC 700720): ybdK (Q8ZR41), gshA (O68838)
- Schizosaccharomyces pombe (strain 972 / ATCC 24843) (Fission yeast): gcs1 (Q09768)
- Serratia proteamaculans (strain 568): gshA (A8GA13)
- Shewanella amazonensis (strain ATCC BAA-1098 / SB2B): gshA (A1S4F9)
- Shewanella halifaxensis (strain HAW-EB4): gshA (B0TK23)
- Shewanella oneidensis (strain ATCC 700550 / JCM 31522 / CIP 106686 / LMG 19005 / NCIMB 14063 / MR-1): gshA (Q8EBF9)
- Shewanella pealeana (strain ATCC 700345 / ANG-SQ1): gshA (A8H1U8)
- Shigella boydii serotype 18 (strain CDC 3083-94 / BS512): gshA (B2U053)
- Shigella boydii serotype 4 (strain Sb227): ybdK (Q324W2), gshA (Q31X58)
- Shigella dysenteriae serotype 1 (strain Sd197): ybdK (Q32J06), gshA (Q32CN5)
- Shigella flexneri: ybdK (Q83M14)
- Shigella flexneri serotype 5b (strain 8401): ybdK (Q0T746), gshA (Q0T1B9)
- Shigella sonnei (strain Ss046): ybdK (Q3Z4L2), gshA (Q3YYH0)
- Sodalis glossinidius (strain morsitans): gshA (Q2NVK9)
- Solanum lycopersicum (Tomato) (Lycopersicon esculentum): GSH1 (O22493)
- Solibacter usitatus (strain Ellin6076): Acid_3926 (Q01ZM2)
- Sorangium cellulosum (strain So ce56) (Polyangium cellulosum (strain So ce56)): sce3587 (A9GS95)
- Streptococcus agalactiae serotype III (strain NEM316): gshAB (Q8E399)
- Streptococcus agalactiae serotype V (strain ATCC BAA-611 / 2603 V/R): gshAB (Q8DXM9)
- Streptococcus mutans serotype c (strain ATCC 700610 / UA159): gshAB (Q8DW15)
- Streptococcus thermophilus (strain ATCC BAA-250 / LMG 18311): gshAB (Q5M3J8)
- Streptococcus thermophilus (strain CNRZ 1066): gshAB (Q5LYY5)
- Streptomyces avermitilis (strain ATCC 31267 / DSM 46492 / JCM 5070 / NBRC 14893 / NCIMB 12804 / NRRL 8165 / MA-4680): SAV_751 (Q82PX1), SAV_999 (Q82PC4)
- Streptomyces coelicolor (strain ATCC BAA-471 / A3(2) / M145): SCO7331 (Q9KY07)
- Stutzerimonas stutzeri (strain A1501) (Pseudomonas stutzeri): gshA (A4VG81)
- Thermobifida fusca (strain YX): Tfu_2565 (Q47LS4)
- Trichormus variabilis (strain ATCC 29413 / PCC 7937) (Anabaena variabilis): Ava_4113 (Q3M5M3)
- Verminephrobacter eiseniae (strain EF01-2): Veis_0584 (A1WFG0)
- Vibrio campbellii (strain ATCC BAA-1116): gshA (A7MZY1)
- Vibrio cholerae serotype O1 (strain ATCC 39315 / El Tor Inaba N16961): gshA (Q9KUG5)
- Vibrio parahaemolyticus serotype O3:K6 (strain RIMD 2210633): gshA (Q87LS2)
- Vibrio vulnificus (strain CMCP6): gshA (Q8DC38)
- Vibrio vulnificus (strain YJ016): gshA (Q7MHS5)
- Wigglesworthia glossinidia brevipalpis: gshA (Q8D2V5)
- Yersinia enterocolitica serotype O:8 / biotype 1B (strain NCTC 13174 / 8081): gshA (A1JK14)
- Yersinia pestis: gshA (Q8ZBU2)
- Yersinia pseudotuberculosis serotype I (strain IP32953): gshA (Q66E64)

This is EC 6.3.2.2, glutamate--cysteine ligase.
Other names: gamma-glutamylcysteine synthetase; gamma-glutamyl-L-cysteine synthetase
Class: Ligases (EC 6.-.-.-) > Forming carbon-nitrogen bonds (EC 6.3.-.-) > Acid--amino-acid ligases (peptide synthases) (EC 6.3.2.-)
Comments:
- Can use L-aminohexanoate in place of glutamate.
